Organism: Homo sapiens
Source: miRTarBase
Content: experimentally tested microRNA to target interactions; genes are those of the organism named

Repressed targets with strong evidence (1):
- S100A16 (S100 calcium binding protein A16): Luciferase reporter assay, Western blotting, qRT-PCR, ELISA; PMID 31796150

Weak evidence from HITS-CLIP, PMID 19536157 (2):
- ZBTB8A (zinc finger and BTB domain containing 8A)
- DFFB (DNA fragmentation factor subunit beta)

Weak evidence from HITS-CLIP, PMID 22927820 (3):
EIF2AK2 SYT15 ZNF674

Weak evidence from HITS-CLIP, PMID 23313552 (119):
GLUL, GPKOW, NDEL1, MOB3A, GABPB1, AKNA, SPAST, STEEP1, RPF2, PARP2, LIN9, PACS2, WSB1, ZNF99, RAB13, GSTCD, WDR73, UMPS, LLGL1, CRIPT, C5AR2, HJURP, ARL10, NDUFS5, CD300LG,
SLC36A2, EIF2S3, DARS2, ACOT2, FBXO45, AP1S3, SLC27A1, ZMYM1, ZNF460, NEK9, ZNF566, ERN1, ALG10B, TXNDC16, SPINDOC, ACBD7, PNO1, PLEKHG2, SIKE1, DTD2, GTPBP10, MYADM, TFDP2, SEPHS1, ZSWIM1,
SLC60A1, MICA, POPDC1, MSL2, CDC73, C6orf141, SLX4IP, TPM3, TMCO1, ZNF589, RGS9BP, PDP2, SCARF1, PER2, ZBTB8B, MRPS30, BPNT1, C1orf174, DNAJC28, EVI5, DENR, TMEM216, RNASEH2B, KIAA1328, PPIL4,
CLCC1, QDPR, PLCXD1, APOL6, TES, ANKRD40, SLC35D2, GXYLT2, GEMIN4, MRI1, SIRAL2, SOAT1, SCNM1, WNK1, NOTO, TCF23, HEXIM1, MRNIP, NUP35, TERF2, PURB, CAMLG, POLR1E, PLA2G4A, ATP6V0D2,
GOLGA3, MED16, ZNF33A, IKBKG, SRD5A1, RAB4A, CACNG8, TAF8, AS3MT, ZNF695, MAPKAPK5, LPCAT1, DHODH, PAK1IP1, AGBL5, CYCS, C3, UQCR11, PSMC4

Weak evidence from HITS-CLIP, PMID 23706177 (31):
COX6B1, GSR, ITGA3, ZNF638, PABPC1, ZNF584, EXOSC2, PGPEP1, PRIM2, EIF4A3, AGXT2, SLC11A2, STAT2, PHACTR4, SLC38A7, ABHD15, DTX3L, EMILIN2, RFC2, ZNF738, PLEKHB2, SAR1A, CASP8, PRXL2C, SLC19A3,
SNRPD1, EVC, ARL8B, PAQR7, SLC15A1, RPL27A

Weak evidence from HITS-CLIP, PMID 23824327 (136):
- ZNF701 (zinc finger protein 701)
- POLR1G (RNA polymerase I subunit G)
- ZNF43 (zinc finger protein 43)
- RPH3AL (rabphilin 3A like (without C2 domains))
- CHORDC1 (cysteine and histidine rich domain containing 1)
- TIAL1 (TIA1 cytotoxic granule associated RNA binding protein like 1)
- MANSC1 (MANSC domain containing 1)
- ZNF585B (zinc finger protein 585B)
- SNX27 (sorting nexin 27)
- PLEKHA1 (pleckstrin homology domain containing A1)
- CCDC77 (coiled-coil domain containing 77)
- RPL28 (ribosomal protein L28)
- CRKL (CRK like proto-oncogene, adaptor protein)
- SSBP2 (single stranded DNA binding protein 2)
- CDKAL1 (CDKAL1 threonylcarbamoyladenosine tRNA methylthiotransferase)
- FAM151B (family with sequence similarity 151 member B)
- TMEM59 (transmembrane protein 59)
- CDK19 (cyclin dependent kinase 19)
- PATJ (PATJ crumbs cell polarity complex component)
- MBL2 (mannose binding lectin 2)
- ENTPD5 (ectonucleoside triphosphate diphosphohydrolase 5)
- CRCP (CGRP receptor component)
- PDE12 (phosphodiesterase 12)
- NMUR1 (neuromedin U receptor 1)
- PCDHA6 (protocadherin alpha 6)
- IRGQ (immunity related GTPase Q)
- OGFRL1 (opioid growth factor receptor like 1)
- AQP6 (aquaporin 6)
- UGGT1 (UDP-glucose glycoprotein glucosyltransferase 1)
- MGAM (maltase-glucoamylase)
- ABHD17B (abhydrolase domain containing 17B, depalmitoylase)
- BAZ2A (bromodomain adjacent to zinc finger domain 2A)
- NAV1 (neuron navigator 1)
- ZNF766 (zinc finger protein 766)
- BLOC1S3 (biogenesis of lysosomal organelles complex 1 subunit 3)
- CHMP1B (charged multivesicular body protein 1B)
- NLRC3 (NLR family CARD domain containing 3)
- DCTN6 (dynactin subunit 6)
- CENPN (centromere protein N)
- ZNF770 (zinc finger protein 770)
- SLC16A4 (solute carrier family 16 member 4)
- IGF1 (insulin like growth factor 1)
- TMTC1 (transmembrane O-mannosyltransferase targeting cadherins 1)
- UQCRQ (ubiquinol-cytochrome c reductase complex III subunit VII)
- MRPS16 (mitochondrial ribosomal protein S16)
- SHOX (SHOX homeobox)
- RABAC1 (Rab acceptor 1)
- TVP23C (trans-golgi network vesicle protein 23 homolog C)
- EXOSC6 (exosome component 6)
- GSPT1 (G1 to S phase transition 1)
- PPEF2 (protein phosphatase with EF-hand domain 2)
- WIZ (WIZ zinc finger)
- ZNF891 (zinc finger protein 891)
- PLCE1 (phospholipase C epsilon 1)
- LIPC (lipase C, hepatic type)
- LY6G5B (lymphocyte antigen 6 family member G5B)
- KLHL23 (kelch like family member 23)
- TASOR (transcription activation suppressor)
- SMAD9 (SMAD family member 9)
- SYNJ2BP (synaptojanin 2 binding protein)
- TRAF1 (TNF receptor associated factor 1)
- SHOC2 (SHOC2 leucine rich repeat scaffold protein)
- GPR75 (G protein-coupled receptor 75)
- RPP38-DT (RPP38 divergent transcript)
- NUP85 (nucleoporin 85)
- RAB36 (RAB36, member RAS oncogene family)
- MPPE1 (metallophosphoesterase 1)
- SIGLEC14 (sialic acid binding Ig like lectin 14)
- THAP1 (THAP domain containing 1)
- ARSK (arylsulfatase family member K)
- ANP32E (acidic nuclear phosphoprotein 32 family member E)
- TBC1D19 (TBC1 domain family member 19)
- RRM2 (ribonucleotide reductase regulatory subunit M2)
- NDRG3 (NDRG family member 3)
- MICOS10 (mitochondrial contact site and cristae organizing system subunit 10)
- ZNF607 (zinc finger protein 607)
- ICAM1 (intercellular adhesion molecule 1)
- ANGPT4 (angiopoietin 4)
- HUS1 (HUS1 checkpoint clamp component)
- NRXN3 (neurexin 3)
- CCL22 (C-C motif chemokine ligand 22)
- CLPB (ClpB family mitochondrial disaggregase)
- MRPL49 (mitochondrial ribosomal protein L49)
- ULBP3 (UL16 binding protein 3)
- SLC10A6 (solute carrier family 10 member 6)
- ZNF669 (zinc finger protein 669)
- KLHL21 (kelch like family member 21)
- ZNF581 (zinc finger protein 581)
- GRSF1 (G-rich RNA sequence binding factor 1)
- ABCF1 (ATP binding cassette subfamily F member 1)
- ZNF124 (zinc finger protein 124)
- TRPM7 (transient receptor potential cation channel subfamily M member 7)
- MIDEAS (mitotic deacetylase associated SANT domain protein)
- NR2F6 (nuclear receptor subfamily 2 group F member 6)
- TRIM65 (tripartite motif containing 65)
- MAK (male germ cell associated kinase)
- GALNT2 (polypeptide N-acetylgalactosaminyltransferase 2)
- SLC30A6 (solute carrier family 30 member 6)
- LRRC47 (leucine rich repeat containing 47)
- STX7 (syntaxin 7)
- ZNF556 (zinc finger protein 556)
- ZNF749 (zinc finger protein 749)
- ARL5A (ARF like GTPase 5A)
- APTX (aprataxin)
- ZNF665 (zinc finger protein 665)
- TMEM170A (transmembrane protein 170A)
- CEP43 (centrosomal protein 43)
- SNX9 (sorting nexin 9)
- ZNF583 (zinc finger protein 583)
- FOSL2 (FOS like 2, AP-1 transcription factor subunit)
- ZNF681 (zinc finger protein 681)
- LINC00598 (long independently transcribed non-coding RNA 598)
- POLR3K (RNA polymerase III subunit K)
- CARD6 (caspase recruitment domain family member 6)
- PDPN (podoplanin)
- DNAH9 (dynein axonemal heavy chain 9)
- ARSA (arylsulfatase A)
- TMEM185B (transmembrane protein 185B)
- SYNJ2 (synaptojanin 2)
- IPCEF1 (interaction protein for cytohesin exchange factors 1)
- ZNF623 (zinc finger protein 623)
- TRAPPC2 (trafficking protein particle complex subunit 2)
- ZNF557 (zinc finger protein 557)
- YIPF4 (Yip1 domain family member 4)
- ATL3 (atlastin GTPase 3)
- PGAM5 (PGAM family member 5, mitochondrial serine/threonine protein phosphatase)
- NPR1 (natriuretic peptide receptor 1)
- ZNF639 (zinc finger protein 639)
- FBXW2 (F-box and WD repeat domain containing 2)
- MUC20 (mucin 20, cell surface associated)
- PTRH2 (peptidyl-tRNA hydrolase 2)
- TRUB2 (TruB pseudouridine synthase family member 2)
- FBXW8 (F-box and WD repeat domain containing 8)
- ZNF783 (zinc finger protein 783)
- TNPO3 (transportin 3)
- BROX (BRO1 domain and CAAX motif containing)

Weak evidence from HITS-CLIP, PMID 27418678 (8):
- CASTOR2 (cytosolic arginine sensor for mTORC1 subunit 2)
- CEP126 (centrosomal protein 126)
- LPP (LIM domain containing preferred translocation partner in lipoma)
- MATN3 (matrilin 3)
- NRIP3 (nuclear receptor interacting protein 3)
- SHISA2 (shisa family member 2)
- SLC25A53 (solute carrier family 25 member 53)
- STX4 (syntaxin 4)

Weak evidence from PAR-CLIP, PMID 20371350 (7):
- CCNT1 (cyclin T1)
- DFFA (DNA fragmentation factor subunit alpha)
- DGAT2 (diacylglycerol O-acyltransferase 2)
- DNAH10OS (dynein axonemal heavy chain 10 opposite strand)
- EXOC8 (exocyst complex component 8)
- RAP1GAP2 (RAP1 GTPase activating protein 2)
- TPCN2 (two pore segment channel 2)

Weak evidence from PAR-CLIP, PMID 21572407 (15):
MRE11, SIGLEC9, GLCE, SLC2A5, PPM1L, ARHGDIA, ATP11C, MCF2L2, KIAA0408, GDE1, RBM38, SLFN12L, HOXB3, HEYL, SLC24A4

Weak evidence from PAR-CLIP, PMID 22012620 (3):
BTRC, TFCP2L1, ZNF81

Weak evidence from PAR-CLIP, PMID 22100165 (12):
- KIF6 (kinesin family member 6)
- POFUT1 (protein O-fucosyltransferase 1)
- ZNF439 (zinc finger protein 439)
- TSPAN15 (tetraspanin 15)
- GAGE1 (G antigen 1)
- HDIP1 (HDAC and MIER1 interacting protein 1)
- SSH3 (slingshot protein phosphatase 3)
- ZNF774 (zinc finger protein 774)
- ALX1 (ALX homeobox 1)
- RIMS4 (regulating synaptic membrane exocytosis 4)
- CKS1B (CDC28 protein kinase regulatory subunit 1B)
- PLEKHG4B (pleckstrin homology and RhoGEF domain containing G4B)

Weak evidence from PAR-CLIP, PMID 23446348 (37):
- PPP1R15B (protein phosphatase 1 regulatory subunit 15B)
- HECA (HECA ribonucleoprotein granule regulator)
- TMEM145 (transmembrane protein 145)
- ZCCHC8 (zinc finger CCHC-type containing 8)
- HACD2 (3-hydroxyacyl-CoA dehydratase 2)
- SLC35F1 (solute carrier family 35 member F1)
- ZNF641 (zinc finger protein 641)
- ZNF805 (zinc finger protein 805)
- PYCARD (PYD and CARD domain containing)
- VPS26C (VPS26 endosomal protein sorting factor C)
- HASPIN (histone H3 associated protein kinase)
- AK4 (adenylate kinase 4)
- TSLIG1 (tRNA splicing ligase complex subunit 1)
- LHPP (phospholysine phosphohistidine inorganic pyrophosphate phosphatase)
- MAP7D1 (MAP7 domain containing 1)
- SLPI (secretory leukocyte peptidase inhibitor)
- C1orf210 (chromosome 1 open reading frame 210)
- ZNF587 (zinc finger protein 587)
- CSNK2A1 (casein kinase 2 alpha 1)
- ACTG1 (actin gamma 1)
- DNA2 (DNA replication helicase/nuclease 2)
- ATP13A4 (ATPase 13A4)
- SYTL3 (synaptotagmin like 3)
- ESPL1 (extra spindle pole bodies like 1, separase)
- BIRC5 (baculoviral IAP repeat containing 5)
- AGAP9 (ArfGAP with GTPase domain, ankyrin repeat and PH domain 9)
- IRAK4 (interleukin 1 receptor associated kinase 4)
- UBXN2A (UBX domain protein 2A)
- IKZF3 (IKAROS family zinc finger 3)
- PRIM1 (DNA primase subunit 1)
- SLIT1 (slit guidance ligand 1)
- KLLN (killin, p53 regulated DNA replication inhibitor)
- CSTF1 (cleavage stimulation factor subunit 1)
- ARHGAP11A (Rho GTPase activating protein 11A)
- RSRC1 (arginine and serine rich coiled-coil 1)
- GPT2 (glutamic--pyruvic transaminase 2)
- SLC25A45 (solute carrier family 25 member 45)

Weak evidence from PAR-CLIP, PMID 23592263 (37):
C1D, TSR1, SERBP1, KLHDC8A, ZNF500, GON7, CDCP1, FAABTP, LRFN1, LRP10, STK17B, ADM, ZNF619, EGF, SLC35E3, CRISPLD2, HSP90B1, FBXL18, RNF126, SUMF2, DVL3, MDM4, MRPL12, RFT1, MTMR10,
TMBIM6, TSTD2, SMARCD1, PNMA8B, DDN, LIX1L, CD4, CRY2, TBXA2R, URM1, KIAA1191, PSD4

Weak evidence from PAR-CLIP, PMID 26701625 (31):
- AMBRA1 (autophagy and beclin 1 regulator 1)
- CDKN1A (cyclin dependent kinase inhibitor 1A)
- CLEC17A (C-type lectin domain containing 17A)
- CLU (clusterin)
- DLG5 (discs large MAGUK scaffold protein 5)
- DR1 (down-regulator of transcription 1)
- EIF1AD (eukaryotic translation initiation factor 1A domain containing)
- GPR107 (G protein-coupled receptor 107)
- GUK1 (guanylate kinase 1)
- H2AC11 (H2A clustered histone 11)
- HOOK3 (hook microtubule tethering protein 3)
- HSP90AB1 (heat shock protein 90 alpha family class B member 1)
- KIAA0513 (KIAA0513)
- LMNB2 (lamin B2)
- LNX2 (ligand of numb-protein X 2)
- MEF2D (myocyte enhancer factor 2D)
- MROH1 (maestro heat like repeat family member 1)
- NACC1 (nucleus accumbens associated 1)
- NFIC (nuclear factor I C)
- NTSR1 (neurotensin receptor 1)
- PIGW (phosphatidylinositol glycan anchor biosynthesis class W)
- PLCD3 (phospholipase C delta 3)
- RRAS (RAS related)
- SETD7 (SET domain containing 7, histone lysine methyltransferase)
- SH3GL1 (SH3 domain containing GRB2 like 1, endophilin A2)
- SLC7A5 (solute carrier family 7 member 5)
- SRF (serum response factor)
- TEX261 (testis expressed 261)
- TOLLIP (toll interacting protein)
- UNC93B1 (unc-93B1 regulator of TLR signaling)
- WDTC1 (WD and tetratricopeptide repeats 1)

Weak evidence from PAR-CLIP, PMID 27292025 (80):
ABCB7, APOBEC3F, ARMH3, ATM, ATOH8, BCKDK, BTLA, CBY3, CD209, CGNL1, CLDN12, CPM, DTWD2, DYNC1LI2, F2, FDXACB1, FYTTD1, GNAI3, GNE, GNL3L, GPR63, GTF3C6, HAUS3, HOMEZ, IRAK2,
KIF3A, KNL1, KRTAP9-6, LPXN, MAPK1IP1L, MED7, MISO1, MMS22L, MSMO1, MTPAP, MXRA7, NFAT5, NPFFR1, NT5DC3, NUP205, POFUT2, POLR1A, PPFIBP1, PPP1R15A, PSD, PTGR2, PTK6, QSOX1, RASA4, RASSF9,
RBM4B, RFLNB, RIF1, RNF125, RTL8C, SERTAD1, SETD9, SH3RF2, SHMT1, SLC41A2, SP140L, SRSF7, STEAP2, STYX, TBC1D24, TBCCD1, TMED10, TMPRSS4, TNFRSF13C, TRMT2B, TTL, TYRO3, VCAM1, WFDC8, WT1,
ZNF101, ZNF329, ZNF699, ZNF790, ZSCAN22

microRNA: hsa-miR-6884-5p
